Curated chemical-gene interactions, Comparative Toxicogenomics Database
Organism: Bos taurus

Interactions in context:
- the compound promotes the reaction [Glucose results in increased expression of NCF1 protein] (PMID 22284404)
- the compound inhibits the reaction [Glucose results in increased expression of SIRT1 protein] (PMID 22284404)

Compound: sirtinol (MeSH C439060)
